Relations of Homo sapiens NAXE in Comparative Toxicogenomics Database, through Pathway Commons
This database curates links between chemicals and genes. Its gene-to-gene pairs are inferred by rule, often only because both genes are linked to the same chemical, so the cited papers may not show a direct effect.

NAXE has its expression controlled by FGF2 [PMID 37664457].
NAXE has its state changed by AQP7 [PMID 11972053, 32406909]; AQP9 [PMID 11972053, 19341753, 32406909]; AS3MT [PMID 28537708, 32406909]; CTSL [PMID 23968587, 32406909]; GSTO1 [PMID 16930657, 32406909]; PNP [PMID 12928150, 19248796, 32406909]; SLCO1B1 [PMID 16479312, 32406909].
NAXE is affected by acrylamide [PMID 32763439]; aristolochic acid A [PMID 33212167]; arsenite(3-) [PMID 32406909]; atrazine [PMID 22378314]; bisphenol A [PMID 25047013, 25181051, 30248606, 30816183, 32528016]; cadmium dichloride [PMID 24527689]; cobalt dichloride [PMID 19320972]; cyclosporin A [PMID 20106945, 25562108]; doxorubicin [PMID 29803840]; entinostat [PMID 27188386]; ivermectin [PMID 32959892]; methyl methanesulfonate [PMID 23649840]; microcystin RR [PMID 19111056]; paracetamol [PMID 22230336]; phenobarbital [PMID 35881160]; sodium arsenite [PMID 34032870]; urethane [PMID 28818685]; valproic acid [PMID 21427059, 23179753, 25979313, 27188386].
NAXE is in a complex with G3BP1.